# ModE2 regulon

Organism: Verminephrobacter eiseniae EF01-2
Source: RegPrecise 3
Regulator type: Transcription factor
Regulation mode: repressor (activator)
Size: 1 genes in 1 operons
Method: comparative genomics reconstruction; positions are relative to the first gene's start codon

Regulated operons:
Operon modE2
  Site: TACGTCGTATTCCATCGGATATGTCAAA at -212 (score 6)
  modE2 (Veis_3515): Molybdate-responsive transcriptional regulator ModE2, ModE family

Biological process: Molybdopterin biosynthesis
Effector: Molybdate
Regulator family: ModE
Regulator locus tag: Veis_3515
Regulog: ModE2 - Comamonadaceae
